Transcription factor: Ndn (necdin, MAGE family member)
Species: Mus musculus
Database: TRRUST v2
Content: regulatory links found by sentence-based text mining and checked by hand

Repressed targets (1):
- Myc (Myc proto-oncogene, bHLH transcription factor): PMID 11470523

Targets, direction not stated (3):
- Cdk1 (cyclin dependent kinase 1): PMID 24392139
- Cdkn2a (cyclin dependent kinase inhibitor 2A): PMID 24392139
- Dlx2 (distal-less homeobox 2): PMID 16707790
